Reaction: ATP + Long-chain fatty acid + Holo-[acyl-carrier protein] <-> Diphosphate + AMP + Acyl-[acyl-carrier protein] (SABIO-RK)
Pathways: Fatty acid metabolism
KEGG Reaction: R01406